Reaction: adenosine 3',5'-bisphosphate + Chondroitin 4-sulfate = 3'-phosphoadenylyl sulfate + Chondroitin
Mass and charge balanced.
Compounds:
- adenosine 3',5'-bisphosphate (MNXM1103458; chebi:58343), C10H11N5O10P2, charge -4, SMILES NC1=NC=NC2=C1N=CN2[C@@H]1O[C@H](COP(=O)([O-])[O-])[C@@H](OP(=O)([O-])[O-])[C@H]1O
- Chondroitin 4-sulfate (MNXM736604; sabiorkM:5162), C14H21NO14S*2, charge 0, SMILES [*]OC1OC(CO)C(OS(=O)(=O)O)C(OC2OC(C(=O)O)C([*])C(O)C2O)C1NC(C)=O
- 3'-phosphoadenylyl sulfate (MNXM1104555; chebi:58339), C10H11N5O13P2S, charge -4, SMILES NC1=NC=NC2=C1N=CN2[C@@H]1O[C@H](COP(=O)([O-])OS(=O)(=O)[O-])[C@@H](OP(=O)([O-])[O-])[C@H]1O
- Chondroitin (MNXM741365; sabiorkM:5071), C14H21NO11*2, charge 0, SMILES [*]OC1OC(CO)C(O)C(OC2OC(C(=O)O)C([*])C(O)C2O)C1NC(C)=O

The same reaction in each source database:
- SABIO-RK: 3'-Phosphoadenylyl sulfate + Chondroitin = Adenosine 3',5'-bisphosphate + Chondroitin 4-sulfate

Names: chondroitin 4-sulfotransferase
EC numbers: 2.8.2.5 (chondroitin 4-sulfotransferase)
Source identifiers: SABIO-RK 2153
MetaNetX MNXR147545
